2,4,5,2',4',5'-hexachlorobiphenyl (part 4 of 20)
Mus musculus, Comparative Toxicogenomics Database, MeSH C014024

- [2,4,4'-trichlorobiphenyl co-treated with 2,5,2',5'-tetrachlorobiphenyl co-treated with 2,4,5,2',5'-pentachlorobiphenyl co-treated with 2,2',3',4,4',5-hexachlorobiphenyl co-treated with 2,4,5,2',4',5'-hexachlorobiphenyl co-treated with PCB 180] results in increased expression of CDCA5 mRNA (PMID 25510870)
- [2,4,4'-trichlorobiphenyl co-treated with 2,5,2',5'-tetrachlorobiphenyl co-treated with 2,4,5,2',5'-pentachlorobiphenyl co-treated with 2,2',3',4,4',5-hexachlorobiphenyl co-treated with 2,4,5,2',4',5'-hexachlorobiphenyl co-treated with PCB 180] results in increased expression of CDCA7L mRNA (PMID 25510870)
- [2,4,4'-trichlorobiphenyl co-treated with 2,5,2',5'-tetrachlorobiphenyl co-treated with 2,4,5,2',5'-pentachlorobiphenyl co-treated with 2,2',3',4,4',5-hexachlorobiphenyl co-treated with 2,4,5,2',4',5'-hexachlorobiphenyl co-treated with PCB 180] results in increased expression of CDCA8 mRNA (PMID 25510870)
- [2,4,4'-trichlorobiphenyl co-treated with 2,5,2',5'-tetrachlorobiphenyl co-treated with 2,4,5,2',5'-pentachlorobiphenyl co-treated with 2,2',3',4,4',5-hexachlorobiphenyl co-treated with 2,4,5,2',4',5'-hexachlorobiphenyl co-treated with PCB 180] results in decreased expression of CDH18 mRNA (PMID 25510870)
- [2,4,4'-trichlorobiphenyl co-treated with 2,5,2',5'-tetrachlorobiphenyl co-treated with 2,4,5,2',5'-pentachlorobiphenyl co-treated with 2,2',3',4,4',5-hexachlorobiphenyl co-treated with 2,4,5,2',4',5'-hexachlorobiphenyl co-treated with PCB 180] results in decreased expression of CDH22 mRNA (PMID 25510870)
- [2,4,4'-trichlorobiphenyl co-treated with 2,5,2',5'-tetrachlorobiphenyl co-treated with 2,4,5,2',5'-pentachlorobiphenyl co-treated with 2,2',3',4,4',5-hexachlorobiphenyl co-treated with 2,4,5,2',4',5'-hexachlorobiphenyl co-treated with PCB 180] results in decreased expression of CDH23 mRNA (PMID 25510870)
- [2,4,4'-trichlorobiphenyl co-treated with 2,5,2',5'-tetrachlorobiphenyl co-treated with 2,4,5,2',5'-pentachlorobiphenyl co-treated with 2,2',3',4,4',5-hexachlorobiphenyl co-treated with 2,4,5,2',4',5'-hexachlorobiphenyl co-treated with PCB 180] results in increased expression of CDH5 mRNA (PMID 25510870)
- [2,4,4'-trichlorobiphenyl co-treated with 2,5,2',5'-tetrachlorobiphenyl co-treated with 2,4,5,2',5'-pentachlorobiphenyl co-treated with 2,2',3',4,4',5-hexachlorobiphenyl co-treated with 2,4,5,2',4',5'-hexachlorobiphenyl co-treated with PCB 180] results in decreased expression of CDH7 mRNA (PMID 25510870)
- [2,4,4'-trichlorobiphenyl co-treated with 2,5,2',5'-tetrachlorobiphenyl co-treated with 2,4,5,2',5'-pentachlorobiphenyl co-treated with 2,2',3',4,4',5-hexachlorobiphenyl co-treated with 2,4,5,2',4',5'-hexachlorobiphenyl co-treated with PCB 180] results in decreased expression of CDH8 mRNA (PMID 25510870)
- [2,4,4'-trichlorobiphenyl co-treated with 2,5,2',5'-tetrachlorobiphenyl co-treated with 2,4,5,2',5'-pentachlorobiphenyl co-treated with 2,2',3',4,4',5-hexachlorobiphenyl co-treated with 2,4,5,2',4',5'-hexachlorobiphenyl co-treated with PCB 180] results in increased expression of CDK1 mRNA (PMID 25510870)
- [2,4,4'-trichlorobiphenyl co-treated with 2,5,2',5'-tetrachlorobiphenyl co-treated with 2,4,5,2',5'-pentachlorobiphenyl co-treated with 2,2',3',4,4',5-hexachlorobiphenyl co-treated with 2,4,5,2',4',5'-hexachlorobiphenyl co-treated with PCB 180] results in increased expression of CDK2 mRNA (PMID 25510870)
- [2,4,4'-trichlorobiphenyl co-treated with 2,5,2',5'-tetrachlorobiphenyl co-treated with 2,4,5,2',5'-pentachlorobiphenyl co-treated with 2,2',3',4,4',5-hexachlorobiphenyl co-treated with 2,4,5,2',4',5'-hexachlorobiphenyl co-treated with PCB 180] results in increased expression of CDK6 mRNA (PMID 25510870)
- [2,4,4'-trichlorobiphenyl co-treated with 2,5,2',5'-tetrachlorobiphenyl co-treated with 2,4,5,2',5'-pentachlorobiphenyl co-treated with 2,2',3',4,4',5-hexachlorobiphenyl co-treated with 2,4,5,2',4',5'-hexachlorobiphenyl co-treated with PCB 180] results in decreased expression of CDON mRNA (PMID 25510870)
- [2,4,4'-trichlorobiphenyl co-treated with 2,5,2',5'-tetrachlorobiphenyl co-treated with 2,4,5,2',5'-pentachlorobiphenyl co-treated with 2,2',3',4,4',5-hexachlorobiphenyl co-treated with 2,4,5,2',4',5'-hexachlorobiphenyl co-treated with PCB 180] results in increased expression of CDT1 mRNA (PMID 25510870)
- [2,4,4'-trichlorobiphenyl co-treated with 2,5,2',5'-tetrachlorobiphenyl co-treated with 2,4,5,2',5'-pentachlorobiphenyl co-treated with 2,2',3',4,4',5-hexachlorobiphenyl co-treated with 2,4,5,2',4',5'-hexachlorobiphenyl co-treated with PCB 180] results in decreased expression of CEACAM11 mRNA (PMID 25510870)
- [Tetrachlorodibenzodioxin co-treated with 2,4,5,2',4',5'-hexachlorobiphenyl co-treated with Diethylhexyl Phthalate co-treated with bisphenol A] results in increased expression of CEBPB mRNA (PMID 28433925)
- [2,4,4'-trichlorobiphenyl co-treated with 2,5,2',5'-tetrachlorobiphenyl co-treated with 2,4,5,2',5'-pentachlorobiphenyl co-treated with 2,2',3',4,4',5-hexachlorobiphenyl co-treated with 2,4,5,2',4',5'-hexachlorobiphenyl co-treated with PCB 180] results in increased expression of CECR2 mRNA (PMID 25510870)
- [2,4,4'-trichlorobiphenyl co-treated with 2,5,2',5'-tetrachlorobiphenyl co-treated with 2,4,5,2',5'-pentachlorobiphenyl co-treated with 2,2',3',4,4',5-hexachlorobiphenyl co-treated with 2,4,5,2',4',5'-hexachlorobiphenyl co-treated with PCB 180] results in decreased expression of CELA1 mRNA (PMID 25510870)
- [2,4,4'-trichlorobiphenyl co-treated with 2,5,2',5'-tetrachlorobiphenyl co-treated with 2,4,5,2',5'-pentachlorobiphenyl co-treated with 2,2',3',4,4',5-hexachlorobiphenyl co-treated with 2,4,5,2',4',5'-hexachlorobiphenyl co-treated with PCB 180] results in increased expression of CELF1 mRNA (PMID 25510870)
- [2,4,4'-trichlorobiphenyl co-treated with 2,5,2',5'-tetrachlorobiphenyl co-treated with 2,4,5,2',5'-pentachlorobiphenyl co-treated with 2,2',3',4,4',5-hexachlorobiphenyl co-treated with 2,4,5,2',4',5'-hexachlorobiphenyl co-treated with PCB 180] results in increased expression of CELSR2 mRNA (PMID 25510870)
- [2,4,4'-trichlorobiphenyl co-treated with 2,5,2',5'-tetrachlorobiphenyl co-treated with 2,4,5,2',5'-pentachlorobiphenyl co-treated with 2,2',3',4,4',5-hexachlorobiphenyl co-treated with 2,4,5,2',4',5'-hexachlorobiphenyl co-treated with PCB 180] results in increased expression of CELSR3 mRNA (PMID 25510870)
- [2,4,4'-trichlorobiphenyl co-treated with 2,5,2',5'-tetrachlorobiphenyl co-treated with 2,4,5,2',5'-pentachlorobiphenyl co-treated with 2,2',3',4,4',5-hexachlorobiphenyl co-treated with 2,4,5,2',4',5'-hexachlorobiphenyl co-treated with PCB 180] results in increased expression of CEMIP mRNA (PMID 25510870)
- [2,4,4'-trichlorobiphenyl co-treated with 2,5,2',5'-tetrachlorobiphenyl co-treated with 2,4,5,2',5'-pentachlorobiphenyl co-treated with 2,2',3',4,4',5-hexachlorobiphenyl co-treated with 2,4,5,2',4',5'-hexachlorobiphenyl co-treated with PCB 180] results in increased expression of CENPE mRNA (PMID 25510870)
- [2,4,4'-trichlorobiphenyl co-treated with 2,5,2',5'-tetrachlorobiphenyl co-treated with 2,4,5,2',5'-pentachlorobiphenyl co-treated with 2,2',3',4,4',5-hexachlorobiphenyl co-treated with 2,4,5,2',4',5'-hexachlorobiphenyl co-treated with PCB 180] results in increased expression of CENPF mRNA (PMID 25510870)
- [2,4,4'-trichlorobiphenyl co-treated with 2,5,2',5'-tetrachlorobiphenyl co-treated with 2,4,5,2',5'-pentachlorobiphenyl co-treated with 2,2',3',4,4',5-hexachlorobiphenyl co-treated with 2,4,5,2',4',5'-hexachlorobiphenyl co-treated with PCB 180] results in increased expression of CENPH mRNA (PMID 25510870)
- [2,4,4'-trichlorobiphenyl co-treated with 2,5,2',5'-tetrachlorobiphenyl co-treated with 2,4,5,2',5'-pentachlorobiphenyl co-treated with 2,2',3',4,4',5-hexachlorobiphenyl co-treated with 2,4,5,2',4',5'-hexachlorobiphenyl co-treated with PCB 180] results in increased expression of CENPI mRNA (PMID 25510870)
- [2,4,4'-trichlorobiphenyl co-treated with 2,5,2',5'-tetrachlorobiphenyl co-treated with 2,4,5,2',5'-pentachlorobiphenyl co-treated with 2,2',3',4,4',5-hexachlorobiphenyl co-treated with 2,4,5,2',4',5'-hexachlorobiphenyl co-treated with PCB 180] results in increased expression of CENPK mRNA (PMID 25510870)
- [2,4,4'-trichlorobiphenyl co-treated with 2,5,2',5'-tetrachlorobiphenyl co-treated with 2,4,5,2',5'-pentachlorobiphenyl co-treated with 2,2',3',4,4',5-hexachlorobiphenyl co-treated with 2,4,5,2',4',5'-hexachlorobiphenyl co-treated with PCB 180] results in increased expression of CENPM mRNA (PMID 25510870)
- [2,4,4'-trichlorobiphenyl co-treated with 2,5,2',5'-tetrachlorobiphenyl co-treated with 2,4,5,2',5'-pentachlorobiphenyl co-treated with 2,2',3',4,4',5-hexachlorobiphenyl co-treated with 2,4,5,2',4',5'-hexachlorobiphenyl co-treated with PCB 180] results in increased expression of CENPN mRNA (PMID 25510870)
- [2,4,4'-trichlorobiphenyl co-treated with 2,5,2',5'-tetrachlorobiphenyl co-treated with 2,4,5,2',5'-pentachlorobiphenyl co-treated with 2,2',3',4,4',5-hexachlorobiphenyl co-treated with 2,4,5,2',4',5'-hexachlorobiphenyl co-treated with PCB 180] results in increased expression of CENPP mRNA (PMID 25510870)
- [2,4,4'-trichlorobiphenyl co-treated with 2,5,2',5'-tetrachlorobiphenyl co-treated with 2,4,5,2',5'-pentachlorobiphenyl co-treated with 2,2',3',4,4',5-hexachlorobiphenyl co-treated with 2,4,5,2',4',5'-hexachlorobiphenyl co-treated with PCB 180] results in decreased expression of CENPS mRNA (PMID 25510870)
- [2,4,4'-trichlorobiphenyl co-treated with 2,5,2',5'-tetrachlorobiphenyl co-treated with 2,4,5,2',5'-pentachlorobiphenyl co-treated with 2,2',3',4,4',5-hexachlorobiphenyl co-treated with 2,4,5,2',4',5'-hexachlorobiphenyl co-treated with PCB 180] results in increased expression of CENPU mRNA (PMID 25510870)
- [2,4,4'-trichlorobiphenyl co-treated with 2,5,2',5'-tetrachlorobiphenyl co-treated with 2,4,5,2',5'-pentachlorobiphenyl co-treated with 2,2',3',4,4',5-hexachlorobiphenyl co-treated with 2,4,5,2',4',5'-hexachlorobiphenyl co-treated with PCB 180] results in increased expression of CEP164 mRNA (PMID 25510870)
- [2,4,4'-trichlorobiphenyl co-treated with 2,5,2',5'-tetrachlorobiphenyl co-treated with 2,4,5,2',5'-pentachlorobiphenyl co-treated with 2,2',3',4,4',5-hexachlorobiphenyl co-treated with 2,4,5,2',4',5'-hexachlorobiphenyl co-treated with PCB 180] results in decreased expression of CEP295 mRNA (PMID 25510870)
- [2,4,4'-trichlorobiphenyl co-treated with 2,5,2',5'-tetrachlorobiphenyl co-treated with 2,4,5,2',5'-pentachlorobiphenyl co-treated with 2,2',3',4,4',5-hexachlorobiphenyl co-treated with 2,4,5,2',4',5'-hexachlorobiphenyl co-treated with PCB 180] results in increased expression of CEP55 mRNA (PMID 25510870)
- [2,4,4'-trichlorobiphenyl co-treated with 2,5,2',5'-tetrachlorobiphenyl co-treated with 2,4,5,2',5'-pentachlorobiphenyl co-treated with 2,2',3',4,4',5-hexachlorobiphenyl co-treated with 2,4,5,2',4',5'-hexachlorobiphenyl co-treated with PCB 180] results in decreased expression of CERS3 mRNA (PMID 25510870)
- [2,4,5,2',4',5'-hexachlorobiphenyl co-treated with Diethylnitrosamine] results in increased expression of CES1D protein (PMID 23457121)
- [2,4,4'-trichlorobiphenyl co-treated with 2,5,2',5'-tetrachlorobiphenyl co-treated with 2,4,5,2',5'-pentachlorobiphenyl co-treated with 2,2',3',4,4',5-hexachlorobiphenyl co-treated with 2,4,5,2',4',5'-hexachlorobiphenyl co-treated with PCB 180] results in decreased expression of CES1E mRNA (PMID 25510870)
- [Tetrachlorodibenzodioxin co-treated with 2,4,5,2',4',5'-hexachlorobiphenyl co-treated with Diethylhexyl Phthalate co-treated with bisphenol A] results in decreased expression of CES2E mRNA (PMID 28433925)
- [2,4,5,2',4',5'-hexachlorobiphenyl co-treated with Diethylnitrosamine] results in increased expression of CES3A protein (PMID 23457121)
- [2,4,4'-trichlorobiphenyl co-treated with 2,5,2',5'-tetrachlorobiphenyl co-treated with 2,4,5,2',5'-pentachlorobiphenyl co-treated with 2,2',3',4,4',5-hexachlorobiphenyl co-treated with 2,4,5,2',4',5'-hexachlorobiphenyl co-treated with PCB 180] results in decreased expression of CFC1 mRNA (PMID 25510870)
- [2,4,4'-trichlorobiphenyl co-treated with 2,5,2',5'-tetrachlorobiphenyl co-treated with 2,4,5,2',5'-pentachlorobiphenyl co-treated with 2,2',3',4,4',5-hexachlorobiphenyl co-treated with 2,4,5,2',4',5'-hexachlorobiphenyl co-treated with PCB 180] results in increased expression of CHAF1A mRNA (PMID 25510870)
- [2,4,4'-trichlorobiphenyl co-treated with 2,5,2',5'-tetrachlorobiphenyl co-treated with 2,4,5,2',5'-pentachlorobiphenyl co-treated with 2,2',3',4,4',5-hexachlorobiphenyl co-treated with 2,4,5,2',4',5'-hexachlorobiphenyl co-treated with PCB 180] results in increased expression of CHAF1B mRNA (PMID 25510870)
- [2,4,4'-trichlorobiphenyl co-treated with 2,5,2',5'-tetrachlorobiphenyl co-treated with 2,4,5,2',5'-pentachlorobiphenyl co-treated with 2,2',3',4,4',5-hexachlorobiphenyl co-treated with 2,4,5,2',4',5'-hexachlorobiphenyl co-treated with PCB 180] results in decreased expression of CHN2 mRNA (PMID 25510870)
- [2,4,4'-trichlorobiphenyl co-treated with 2,5,2',5'-tetrachlorobiphenyl co-treated with 2,4,5,2',5'-pentachlorobiphenyl co-treated with 2,2',3',4,4',5-hexachlorobiphenyl co-treated with 2,4,5,2',4',5'-hexachlorobiphenyl co-treated with PCB 180] results in increased expression of CHRM1 mRNA (PMID 25510870)
- [2,4,4'-trichlorobiphenyl co-treated with 2,5,2',5'-tetrachlorobiphenyl co-treated with 2,4,5,2',5'-pentachlorobiphenyl co-treated with 2,2',3',4,4',5-hexachlorobiphenyl co-treated with 2,4,5,2',4',5'-hexachlorobiphenyl co-treated with PCB 180] results in decreased expression of CHRNA10 mRNA (PMID 25510870)
- [2,4,4'-trichlorobiphenyl co-treated with 2,5,2',5'-tetrachlorobiphenyl co-treated with 2,4,5,2',5'-pentachlorobiphenyl co-treated with 2,2',3',4,4',5-hexachlorobiphenyl co-treated with 2,4,5,2',4',5'-hexachlorobiphenyl co-treated with PCB 180] results in increased expression of CHRNA3 mRNA (PMID 25510870)
- [2,4,4'-trichlorobiphenyl co-treated with 2,5,2',5'-tetrachlorobiphenyl co-treated with 2,4,5,2',5'-pentachlorobiphenyl co-treated with 2,2',3',4,4',5-hexachlorobiphenyl co-treated with 2,4,5,2',4',5'-hexachlorobiphenyl co-treated with PCB 180] results in increased expression of CHST15 mRNA (PMID 25510870)
- [2,4,4'-trichlorobiphenyl co-treated with 2,5,2',5'-tetrachlorobiphenyl co-treated with 2,4,5,2',5'-pentachlorobiphenyl co-treated with 2,2',3',4,4',5-hexachlorobiphenyl co-treated with 2,4,5,2',4',5'-hexachlorobiphenyl co-treated with PCB 180] results in decreased expression of CHURC1 mRNA (PMID 25510870)
- [Tetrachlorodibenzodioxin co-treated with 2,4,5,2',4',5'-hexachlorobiphenyl co-treated with Diethylhexyl Phthalate co-treated with bisphenol A] results in increased expression of CIART mRNA (PMID 28433925)
- [bisphenol A co-treated with Diethylhexyl Phthalate co-treated with Tetrachlorodibenzodioxin co-treated with 2,4,5,2',4',5'-hexachlorobiphenyl] results in increased expression of CIDEC mRNA (PMID 30722647)
- [Dietary Fats co-treated with Dietary Sucrose] promotes the reaction [[bisphenol A co-treated with Diethylhexyl Phthalate co-treated with Tetrachlorodibenzodioxin co-treated with 2,4,5,2',4',5'-hexachlorobiphenyl] results in increased expression of CIDEC mRNA] (PMID 30722647)
- [Tetrachlorodibenzodioxin co-treated with 2,4,5,2',4',5'-hexachlorobiphenyl co-treated with Diethylhexyl Phthalate co-treated with bisphenol A] results in increased expression of CIDEC mRNA (PMID 28433925)
- [2,4,4'-trichlorobiphenyl co-treated with 2,5,2',5'-tetrachlorobiphenyl co-treated with 2,4,5,2',5'-pentachlorobiphenyl co-treated with 2,2',3',4,4',5-hexachlorobiphenyl co-treated with 2,4,5,2',4',5'-hexachlorobiphenyl co-treated with PCB 180] results in decreased expression of CILP mRNA (PMID 25510870)
- [2,4,4'-trichlorobiphenyl co-treated with 2,5,2',5'-tetrachlorobiphenyl co-treated with 2,4,5,2',5'-pentachlorobiphenyl co-treated with 2,2',3',4,4',5-hexachlorobiphenyl co-treated with 2,4,5,2',4',5'-hexachlorobiphenyl co-treated with PCB 180] results in increased expression of CISH mRNA (PMID 25510870)
- [2,4,4'-trichlorobiphenyl co-treated with 2,5,2',5'-tetrachlorobiphenyl co-treated with 2,4,5,2',5'-pentachlorobiphenyl co-treated with 2,2',3',4,4',5-hexachlorobiphenyl co-treated with 2,4,5,2',4',5'-hexachlorobiphenyl co-treated with PCB 180] results in increased expression of CKAP2 mRNA (PMID 25510870)
- [2,4,4'-trichlorobiphenyl co-treated with 2,5,2',5'-tetrachlorobiphenyl co-treated with 2,4,5,2',5'-pentachlorobiphenyl co-treated with 2,2',3',4,4',5-hexachlorobiphenyl co-treated with 2,4,5,2',4',5'-hexachlorobiphenyl co-treated with PCB 180] results in increased expression of CKAP2L mRNA (PMID 25510870)
- [2,4,4'-trichlorobiphenyl co-treated with 2,5,2',5'-tetrachlorobiphenyl co-treated with 2,4,5,2',5'-pentachlorobiphenyl co-treated with 2,2',3',4,4',5-hexachlorobiphenyl co-treated with 2,4,5,2',4',5'-hexachlorobiphenyl co-treated with PCB 180] results in increased expression of CKAP4 mRNA (PMID 25510870)
- [2,4,4'-trichlorobiphenyl co-treated with 2,5,2',5'-tetrachlorobiphenyl co-treated with 2,4,5,2',5'-pentachlorobiphenyl co-treated with 2,2',3',4,4',5-hexachlorobiphenyl co-treated with 2,4,5,2',4',5'-hexachlorobiphenyl co-treated with PCB 180] results in increased expression of CKLF mRNA (PMID 25510870)
- [2,4,4'-trichlorobiphenyl co-treated with 2,5,2',5'-tetrachlorobiphenyl co-treated with 2,4,5,2',5'-pentachlorobiphenyl co-treated with 2,2',3',4,4',5-hexachlorobiphenyl co-treated with 2,4,5,2',4',5'-hexachlorobiphenyl co-treated with PCB 180] results in increased expression of CKS2 mRNA (PMID 25510870)
- [2,4,4'-trichlorobiphenyl co-treated with 2,5,2',5'-tetrachlorobiphenyl co-treated with 2,4,5,2',5'-pentachlorobiphenyl co-treated with 2,2',3',4,4',5-hexachlorobiphenyl co-treated with 2,4,5,2',4',5'-hexachlorobiphenyl co-treated with PCB 180] results in decreased expression of CLDN2 mRNA (PMID 25510870)
- [2,4,4'-trichlorobiphenyl co-treated with 2,5,2',5'-tetrachlorobiphenyl co-treated with 2,4,5,2',5'-pentachlorobiphenyl co-treated with 2,2',3',4,4',5-hexachlorobiphenyl co-treated with 2,4,5,2',4',5'-hexachlorobiphenyl co-treated with PCB 180] results in decreased expression of CLDN4 mRNA (PMID 25510870)
- [2,4,4'-trichlorobiphenyl co-treated with 2,5,2',5'-tetrachlorobiphenyl co-treated with 2,4,5,2',5'-pentachlorobiphenyl co-treated with 2,2',3',4,4',5-hexachlorobiphenyl co-treated with 2,4,5,2',4',5'-hexachlorobiphenyl co-treated with PCB 180] results in increased expression of CLEC12B mRNA (PMID 25510870)
- [2,4,4'-trichlorobiphenyl co-treated with 2,5,2',5'-tetrachlorobiphenyl co-treated with 2,4,5,2',5'-pentachlorobiphenyl co-treated with 2,2',3',4,4',5-hexachlorobiphenyl co-treated with 2,4,5,2',4',5'-hexachlorobiphenyl co-treated with PCB 180] results in increased expression of CLEC5A mRNA (PMID 25510870)
- [2,4,4'-trichlorobiphenyl co-treated with 2,5,2',5'-tetrachlorobiphenyl co-treated with 2,4,5,2',5'-pentachlorobiphenyl co-treated with 2,2',3',4,4',5-hexachlorobiphenyl co-treated with 2,4,5,2',4',5'-hexachlorobiphenyl co-treated with PCB 180] results in increased expression of CLEC7A mRNA (PMID 25510870)
- 2,4,5,2',4',5'-hexachlorobiphenyl inhibits the reaction [Tetrachlorodibenzodioxin results in increased expression of CLEC7A mRNA] (PMID 21851831)
- [2,4,4'-trichlorobiphenyl co-treated with 2,5,2',5'-tetrachlorobiphenyl co-treated with 2,4,5,2',5'-pentachlorobiphenyl co-treated with 2,2',3',4,4',5-hexachlorobiphenyl co-treated with 2,4,5,2',4',5'-hexachlorobiphenyl co-treated with PCB 180] results in increased expression of CLHC1 mRNA (PMID 25510870)
- [2,4,4'-trichlorobiphenyl co-treated with 2,5,2',5'-tetrachlorobiphenyl co-treated with 2,4,5,2',5'-pentachlorobiphenyl co-treated with 2,2',3',4,4',5-hexachlorobiphenyl co-treated with 2,4,5,2',4',5'-hexachlorobiphenyl co-treated with PCB 180] results in increased expression of CLMP mRNA (PMID 25510870)
- [Tetrachlorodibenzodioxin co-treated with 2,4,5,2',4',5'-hexachlorobiphenyl co-treated with Diethylhexyl Phthalate co-treated with bisphenol A] results in decreased expression of CLOCK mRNA (PMID 28433925)
- 2,4,5,2',4',5'-hexachlorobiphenyl affects the reaction [NR1I2 protein affects the expression of CLPS mRNA] (PMID 32352317)
- [2,4,4'-trichlorobiphenyl co-treated with 2,5,2',5'-tetrachlorobiphenyl co-treated with 2,4,5,2',5'-pentachlorobiphenyl co-treated with 2,2',3',4,4',5-hexachlorobiphenyl co-treated with 2,4,5,2',4',5'-hexachlorobiphenyl co-treated with PCB 180] results in decreased expression of CLRN2 mRNA (PMID 25510870)
- [2,4,4'-trichlorobiphenyl co-treated with 2,5,2',5'-tetrachlorobiphenyl co-treated with 2,4,5,2',5'-pentachlorobiphenyl co-treated with 2,2',3',4,4',5-hexachlorobiphenyl co-treated with 2,4,5,2',4',5'-hexachlorobiphenyl co-treated with PCB 180] results in decreased expression of CLRN3 mRNA (PMID 25510870)
- [2,4,4'-trichlorobiphenyl co-treated with 2,5,2',5'-tetrachlorobiphenyl co-treated with 2,4,5,2',5'-pentachlorobiphenyl co-treated with 2,2',3',4,4',5-hexachlorobiphenyl co-treated with 2,4,5,2',4',5'-hexachlorobiphenyl co-treated with PCB 180] results in increased expression of CLSPN mRNA (PMID 25510870)
- [2,4,4'-trichlorobiphenyl co-treated with 2,5,2',5'-tetrachlorobiphenyl co-treated with 2,4,5,2',5'-pentachlorobiphenyl co-treated with 2,2',3',4,4',5-hexachlorobiphenyl co-treated with 2,4,5,2',4',5'-hexachlorobiphenyl co-treated with PCB 180] results in decreased expression of CMA1 mRNA (PMID 25510870)
- [2,4,4'-trichlorobiphenyl co-treated with 2,5,2',5'-tetrachlorobiphenyl co-treated with 2,4,5,2',5'-pentachlorobiphenyl co-treated with 2,2',3',4,4',5-hexachlorobiphenyl co-treated with 2,4,5,2',4',5'-hexachlorobiphenyl co-treated with PCB 180] results in decreased expression of CMPK2 mRNA (PMID 25510870)
- [2,4,4'-trichlorobiphenyl co-treated with 2,5,2',5'-tetrachlorobiphenyl co-treated with 2,4,5,2',5'-pentachlorobiphenyl co-treated with 2,2',3',4,4',5-hexachlorobiphenyl co-treated with 2,4,5,2',4',5'-hexachlorobiphenyl co-treated with PCB 180] results in decreased expression of CNNM3 mRNA (PMID 25510870)
- [2,4,4'-trichlorobiphenyl co-treated with 2,5,2',5'-tetrachlorobiphenyl co-treated with 2,4,5,2',5'-pentachlorobiphenyl co-treated with 2,2',3',4,4',5-hexachlorobiphenyl co-treated with 2,4,5,2',4',5'-hexachlorobiphenyl co-treated with PCB 180] results in increased expression of CNPY1 mRNA (PMID 25510870)
- [2,4,4'-trichlorobiphenyl co-treated with 2,5,2',5'-tetrachlorobiphenyl co-treated with 2,4,5,2',5'-pentachlorobiphenyl co-treated with 2,2',3',4,4',5-hexachlorobiphenyl co-treated with 2,4,5,2',4',5'-hexachlorobiphenyl co-treated with PCB 180] results in decreased expression of CNTLN mRNA (PMID 25510870)
- [2,4,4'-trichlorobiphenyl co-treated with 2,5,2',5'-tetrachlorobiphenyl co-treated with 2,4,5,2',5'-pentachlorobiphenyl co-treated with 2,2',3',4,4',5-hexachlorobiphenyl co-treated with 2,4,5,2',4',5'-hexachlorobiphenyl co-treated with PCB 180] results in increased expression of CNTN2 mRNA (PMID 25510870)
- [2,4,4'-trichlorobiphenyl co-treated with 2,5,2',5'-tetrachlorobiphenyl co-treated with 2,4,5,2',5'-pentachlorobiphenyl co-treated with 2,2',3',4,4',5-hexachlorobiphenyl co-treated with 2,4,5,2',4',5'-hexachlorobiphenyl co-treated with PCB 180] results in decreased expression of CNTN4 mRNA (PMID 25510870)
- [2,4,4'-trichlorobiphenyl co-treated with 2,5,2',5'-tetrachlorobiphenyl co-treated with 2,4,5,2',5'-pentachlorobiphenyl co-treated with 2,2',3',4,4',5-hexachlorobiphenyl co-treated with 2,4,5,2',4',5'-hexachlorobiphenyl co-treated with PCB 180] results in decreased expression of CNTNAP2 mRNA (PMID 25510870)
- [2,4,4'-trichlorobiphenyl co-treated with 2,5,2',5'-tetrachlorobiphenyl co-treated with 2,4,5,2',5'-pentachlorobiphenyl co-treated with 2,2',3',4,4',5-hexachlorobiphenyl co-treated with 2,4,5,2',4',5'-hexachlorobiphenyl co-treated with PCB 180] results in decreased expression of CNTNAP5B mRNA (PMID 25510870)
- [2,4,4'-trichlorobiphenyl co-treated with 2,5,2',5'-tetrachlorobiphenyl co-treated with 2,4,5,2',5'-pentachlorobiphenyl co-treated with 2,2',3',4,4',5-hexachlorobiphenyl co-treated with 2,4,5,2',4',5'-hexachlorobiphenyl co-treated with PCB 180] results in increased expression of CNTRL mRNA (PMID 25510870)
- [2,4,4'-trichlorobiphenyl co-treated with 2,5,2',5'-tetrachlorobiphenyl co-treated with 2,4,5,2',5'-pentachlorobiphenyl co-treated with 2,2',3',4,4',5-hexachlorobiphenyl co-treated with 2,4,5,2',4',5'-hexachlorobiphenyl co-treated with PCB 180] results in increased expression of CNTROB mRNA (PMID 25510870)
- [2,4,4'-trichlorobiphenyl co-treated with 2,5,2',5'-tetrachlorobiphenyl co-treated with 2,4,5,2',5'-pentachlorobiphenyl co-treated with 2,2',3',4,4',5-hexachlorobiphenyl co-treated with 2,4,5,2',4',5'-hexachlorobiphenyl co-treated with PCB 180] results in decreased expression of COA5 mRNA (PMID 25510870)
- [2,4,4'-trichlorobiphenyl co-treated with 2,5,2',5'-tetrachlorobiphenyl co-treated with 2,4,5,2',5'-pentachlorobiphenyl co-treated with 2,2',3',4,4',5-hexachlorobiphenyl co-treated with 2,4,5,2',4',5'-hexachlorobiphenyl co-treated with PCB 180] results in decreased expression of COCH mRNA (PMID 25510870)
- [2,4,4'-trichlorobiphenyl co-treated with 2,5,2',5'-tetrachlorobiphenyl co-treated with 2,4,5,2',5'-pentachlorobiphenyl co-treated with 2,2',3',4,4',5-hexachlorobiphenyl co-treated with 2,4,5,2',4',5'-hexachlorobiphenyl co-treated with PCB 180] results in increased expression of COG5 mRNA (PMID 25510870)
- [2,4,4'-trichlorobiphenyl co-treated with 2,5,2',5'-tetrachlorobiphenyl co-treated with 2,4,5,2',5'-pentachlorobiphenyl co-treated with 2,2',3',4,4',5-hexachlorobiphenyl co-treated with 2,4,5,2',4',5'-hexachlorobiphenyl co-treated with PCB 180] results in increased expression of COG7 mRNA (PMID 25510870)
- [2,4,4'-trichlorobiphenyl co-treated with 2,5,2',5'-tetrachlorobiphenyl co-treated with 2,4,5,2',5'-pentachlorobiphenyl co-treated with 2,2',3',4,4',5-hexachlorobiphenyl co-treated with 2,4,5,2',4',5'-hexachlorobiphenyl co-treated with PCB 180] results in increased expression of COL11A1 mRNA (PMID 25510870)
- [2,4,4'-trichlorobiphenyl co-treated with 2,5,2',5'-tetrachlorobiphenyl co-treated with 2,4,5,2',5'-pentachlorobiphenyl co-treated with 2,2',3',4,4',5-hexachlorobiphenyl co-treated with 2,4,5,2',4',5'-hexachlorobiphenyl co-treated with PCB 180] results in decreased expression of COL12A1 mRNA (PMID 25510870)
- [2,4,4'-trichlorobiphenyl co-treated with 2,5,2',5'-tetrachlorobiphenyl co-treated with 2,4,5,2',5'-pentachlorobiphenyl co-treated with 2,2',3',4,4',5-hexachlorobiphenyl co-treated with 2,4,5,2',4',5'-hexachlorobiphenyl co-treated with PCB 180] results in decreased expression of COL24A1 mRNA (PMID 25510870)
- [2,4,4'-trichlorobiphenyl co-treated with 2,5,2',5'-tetrachlorobiphenyl co-treated with 2,4,5,2',5'-pentachlorobiphenyl co-treated with 2,2',3',4,4',5-hexachlorobiphenyl co-treated with 2,4,5,2',4',5'-hexachlorobiphenyl co-treated with PCB 180] results in increased expression of COL6A3 mRNA (PMID 25510870)
- 2,4,5,2',4',5'-hexachlorobiphenyl affects the reaction [NR1I2 protein affects the expression of COMT mRNA] (PMID 32352317)
- [2,4,4'-trichlorobiphenyl co-treated with 2,5,2',5'-tetrachlorobiphenyl co-treated with 2,4,5,2',5'-pentachlorobiphenyl co-treated with 2,2',3',4,4',5-hexachlorobiphenyl co-treated with 2,4,5,2',4',5'-hexachlorobiphenyl co-treated with PCB 180] results in decreased expression of COPS9 mRNA (PMID 25510870)
- [2,4,4'-trichlorobiphenyl co-treated with 2,5,2',5'-tetrachlorobiphenyl co-treated with 2,4,5,2',5'-pentachlorobiphenyl co-treated with 2,2',3',4,4',5-hexachlorobiphenyl co-treated with 2,4,5,2',4',5'-hexachlorobiphenyl co-treated with PCB 180] results in decreased expression of COPZ2 mRNA (PMID 25510870)
- [2,4,4'-trichlorobiphenyl co-treated with 2,5,2',5'-tetrachlorobiphenyl co-treated with 2,4,5,2',5'-pentachlorobiphenyl co-treated with 2,2',3',4,4',5-hexachlorobiphenyl co-treated with 2,4,5,2',4',5'-hexachlorobiphenyl co-treated with PCB 180] results in decreased expression of CORO2A mRNA (PMID 25510870)
- [2,4,4'-trichlorobiphenyl co-treated with 2,5,2',5'-tetrachlorobiphenyl co-treated with 2,4,5,2',5'-pentachlorobiphenyl co-treated with 2,2',3',4,4',5-hexachlorobiphenyl co-treated with 2,4,5,2',4',5'-hexachlorobiphenyl co-treated with PCB 180] results in increased expression of CORT mRNA (PMID 25510870)
- [2,4,4'-trichlorobiphenyl co-treated with 2,5,2',5'-tetrachlorobiphenyl co-treated with 2,4,5,2',5'-pentachlorobiphenyl co-treated with 2,2',3',4,4',5-hexachlorobiphenyl co-treated with 2,4,5,2',4',5'-hexachlorobiphenyl co-treated with PCB 180] results in decreased expression of COX4I1 mRNA (PMID 25510870)
- [2,4,4'-trichlorobiphenyl co-treated with 2,5,2',5'-tetrachlorobiphenyl co-treated with 2,4,5,2',5'-pentachlorobiphenyl co-treated with 2,2',3',4,4',5-hexachlorobiphenyl co-treated with 2,4,5,2',4',5'-hexachlorobiphenyl co-treated with PCB 180] results in decreased expression of COX6B2 mRNA (PMID 25510870)
- [2,4,4'-trichlorobiphenyl co-treated with 2,5,2',5'-tetrachlorobiphenyl co-treated with 2,4,5,2',5'-pentachlorobiphenyl co-treated with 2,2',3',4,4',5-hexachlorobiphenyl co-treated with 2,4,5,2',4',5'-hexachlorobiphenyl co-treated with PCB 180] results in decreased expression of COX7A1 mRNA (PMID 25510870)
- [2,4,4'-trichlorobiphenyl co-treated with 2,5,2',5'-tetrachlorobiphenyl co-treated with 2,4,5,2',5'-pentachlorobiphenyl co-treated with 2,2',3',4,4',5-hexachlorobiphenyl co-treated with 2,4,5,2',4',5'-hexachlorobiphenyl co-treated with PCB 180] results in decreased expression of CPA2 mRNA (PMID 25510870)
